Relations of Homo sapiens (S)-NADPHX(4-) in HumanCyc, through Pathway Commons
These relations were computed from reaction records, so a cited paper may support only one of the underlying steps.

(S)-NADPHX(4-) is produced from NADPH(4-); water.
(S)-NADPHX(4-) is used to produce ADP(3-); NADPH(4-); hydrogenphosphate; hydron.